Kyoto Encyclopedia of Genes and Genomes pathway analysis in SK-BR-3 vs
Identification of new cancer stem cell markers and signaling pathways in HER-2-positive breast cancer by transcriptome sequencing. Lu Feng, et al. Int J Oncol. 2019 Nov;55(5):1003-1018. PMC6776190, F10

Kyoto Encyclopedia of Genes and Genomes pathway analysis in SK-BR-3 vs. MDA-MB-231 cells. Detailed information of the Hedgehog signaling pathway.

Text mining of the figure suggests these Homo sapiens genes: GAS1, SMO, ZIC2, RAB23, GSK3B
